Automatic matches of the figure's words to Homo sapiens gene names (unchecked): DLL4, NOTCH1, SUMO1, SENP1, HEY2, HEY1, HES1

Caption: The endothelial cell Dll4-activated NOTCH signal pathway requires SUMOylation of N1ICD for NOTCH1 cleavage to occur, which releases N1ICD from the cell membrane, stabilizes N1ICD and initiates substantial co-transcriptional activity in the nucleus. SENP1 associates with N1ICD of NOTCH1 and deconjugates the SUMO modification as an intrinsic controller, whereas NOTCH1 SUMOylation facilitates dynamic NOTCH responses and subsequent angiogenic homeostasis regulated by hypoxia. In the case of endothelial SENP1 deficiency or functional mutation, augmented N1ICD SUMOylation leads to exaggerated NOTCH signaling, which in turn suppresses VEGFR signaling and endothelial angiogenesis.
Paper: SUMOylation Negatively Regulates Angiogenesis by Targeting Endothelial NOTCH Signaling. Xiaolong Zhu, et al. Circ Res. ;121(6):636-649. PMC5581236, F7
Pathway figure: SUMOylation Negatively Regulates Angiogenesis by Targeting Endothelial NOTCH Signaling
